H1-2 (histone cluster 1, H1c)
Signalling relations curated in SPIKE. Organism: Homo sapiens.

Member of: H1 (family)
Upstream: PARP1 activates (+) the regulation of the regulation of Damage processing by LIG3 by H1-2 by transcription regulation, acting on H1-2 [Rosidi 2008, PMID 18250087]
Upstream: PRKDC inhibits (-) H1-2 by phosphorylation [Rosidi 2008, PMID 18250087]
Downstream: H1-2 activates (+) the regulation of Damage processing by LIG3, acting on LIG3 [Rosidi 2008, PMID 18250087]
Interacts with: RELA (Y2H) [PMID 14743216, 17145710]; F10 (IP) [PMID 16169070]; TOP1 (Y2H) [PMID 17145710]